MNXR202037: reaction in the MetaNetX namespace

Reaction: reduced [NADPH--hemoprotein reductase] (MNXM1090405) + discoidol (MNXM1378030) + O2 (MNXM735438) = oxidized [NADPH--hemoprotein reductase] (MNXM1090406) + discodiene (MNXM1378085) + acetone (MNXM398) + 2 H2O (WATER)
Not balanced or not checked.
Compounds:
- reduced [NADPH--hemoprotein reductase] (MNXM1090405; rheaG:11964)
- discoidol (MNXM1378030; chebi:192996), C15H26O, charge 0, SMILES C[C@H]1CCCC2=CCC(C(C)(C)O)C[C@]21C
- O2 (MNXM735438; chebi:15379), O2, charge 0, SMILES O=O
- oxidized [NADPH--hemoprotein reductase] (MNXM1090406; rheaG:11965)
- discodiene (MNXM1378085; chebi:193096), C12H18, charge 0, SMILES C[C@H]1CCCC2=CC=CC[C@]21C
- acetone (MNXM398; chebi:15347), C3H6O, charge 0, SMILES CC(C)=O
- H2O (WATER; mnx:WATER), H2O, charge 0, SMILES [H]O[H]

The same reaction in each source database:
- Rhea 74107: discoidol + reduced [NADPH--hemoprotein reductase] + O2 = discodiene + acetone + oxidized [NADPH--hemoprotein reductase] + 2 H2O + H(+)
